Curated chemical-gene interactions, Comparative Toxicogenomics Database
Organism: Macaca mulatta

The compound results in decreased activity of protein:
- ACHE (PMID 19428926)
- BCHE (PMID 23178380)

Interactions in context:
- asoxime chloride inhibits the reaction [the compound results in decreased activity of ACHE protein] (PMID 19428926, 20156534, 20971170)
- BCHE protein inhibits the reaction [the compound results in decreased activity of ACHE protein] (PMID 23178380)
- N,N'-monomethylenebis(pyridiniumaldoxime) inhibits the reaction [the compound results in decreased activity of ACHE protein] (PMID 20971170)
- Obidoxime Chloride inhibits the reaction [the compound results in decreased activity of ACHE protein] (PMID 19428926, 20156534, 20971170)
- pralidoxime inhibits the reaction [the compound results in decreased activity of ACHE protein] (PMID 20971170)
- BCHE protein inhibits the reaction [the compound results in decreased activity of BCHE protein] (PMID 23178380)
- BCHE protein results in decreased susceptibility to the compound (PMID 23178380)

Compound: Paraoxon (MeSH D010261)
